Dppa5a (MGI:MGI:101800)
Organism: Mus musculus
Type: Gene Ontology causal activity model

Annotated activities:
- Dppa5a has mRNA binding [direct assay: PMID 16872451]
- Dppa5a acts causally upstream of or within regulation of gene expression (occurs in epiblast cell) [mutant phenotype: PMID 16872451]
Other statements:
- Dppa5a (located in cytoplasm) [direct assay: PMID 19796622]